Protein: CERS4 (ceramide synthase 4)
Species: Homo sapiens
Database: PhosphoSitePlus regulatory sites
Protein type: DNA-binding; Membrane protein, integral; Membrane protein, multi-pass
UniProt: Q9HA82

Modified sites with a known effect (4):
- S342 phosphorylation: QMEKDIRsDVEESDS | function: enzymatic activity, induced | PMID 26887952
- S347 phosphorylation: IRSDVEEsDSSEEAA | function: enzymatic activity, induced | PMID 26887952
- S349 phosphorylation: SDVEESDsSEEAAAA | function: enzymatic activity, induced | PMID 26887952
- S350 phosphorylation: DVEESDSsEEAAAAQ | function: enzymatic activity, induced | PMID 26887952
